15-ketoprostaglandin E2
Homo sapiens, Comparative Toxicogenomics Database, MeSH C026346

Interactions in context:
- PTGR1 protein results in increased metabolism of 15-ketoprostaglandin E2 (PMID 25619643)
- [PTGR1 protein results in increased metabolism of 15-ketoprostaglandin E2] which results in increased abundance of 15-keto-13,14-dihydroprostaglandin E2 (PMID 25619643)
